Automatic matches of the figure's words to Homo sapiens gene names (unchecked): ATP5MK, WDTC1, ATP8A2, DECR1, TMED7, LINC01194

Caption: Schematic representation of the Ac-CoA-related metabolic pathway involved in FA and TAG biosynthesis following N starvation. Bold arrows signify reactions that are enhanced under N starvation. This figure is available in colour at JXB online.
Paper: Enhanced acetyl-CoA production is associated with increased triglyceride accumulation in the green alga Chlorella desiccata . Omri Avidan, et al. J Exp Bot. 2015 Jul;66(13):3725-3735. PMC4473976, F6
Pathway figure: Schematic representation of the Ac-CoA-related metabolic pathway involved in FA and TAG biosynthesis following N starvation
